Organism: Escherichia coli O1:K1 / APEC

Member: tRNA (guanine-N(7)-)-methyltransferase, gene trmB (Ecok1_28920), UniProt A1AFE6, EC 2.1.1.33
  guanosine(46) in tRNA + S-adenosyl-L-methionine = N(7)-methylguanosine(46) in tRNA + S-adenosyl-L-homocysteine [RHEA:42708]
  Evidence for the pathway: by sequence model

Pathway: N(7)-methylguanine-tRNA biosynthesis (trna modification) in Escherichia coli O1:K1 / APEC.
